small Cajal body-specific RNA 23
KEGG ortholog K28313
Symbol: SCARNA23, SCARNA22

Genes in model organisms:
Homo sapiens (human): SCARNA22
